Relations of Homo sapiens AKR1D1 in Comparative Toxicogenomics Database, through Pathway Commons
Gene-to-gene relations here were derived automatically, often by joining two papers through a shared chemical. They need not mean that one gene acts on the other.

AKR1D1 catalyses a step that follows the step catalysed by ADCYAP1 [PMID 18624455, 19926922]; ADCYAP1R1 [PMID 18624455, 19926922]; ADIPOQ [PMID 18624455, 19081562]; AKR1C3 [PMID 19010312, 20036328, 25500266]; AKR1C4 [PMID 18624455, 21570127]; ALPP [PMID 1495895, 25500266]; BMP2 [PMID 18624455, 20639315, 23313114]; CGA [PMID 18624455, 20926582]; CGB3 [PMID 16085667, 18191855, 18624455, 18832102, 19368227, 19541795 and 12 more]; CGB5 [PMID 16085667, 18191855, 18624455, 18832102, 19368227, 19541795 and 12 more]; CGB8 [PMID 16085667, 18191855, 18624455, 18832102, 19368227, 19541795 and 12 more]; CRH [PMID 17170093, 18624455]; CX3CL1 [PMID 18292196, 18624455]; CYP11A1 [PMID 11502818, 15819722, 18624455]; CYP11B1 [PMID 16054388, 19900470, 21276783, 22172629, 30928400]; CYP11B2 [PMID 12783697, 25500266]; CYP17A1 [PMID 14522586, 15555913, 15562394, 15640159, 16030167, 29100959 and 1 more]; F2 [PMID 18624455, 22207716]; F2R [PMID 18624455, 22207716]; F2RL3 [PMID 18624455, 22207716]; FGF9 [PMID 18624455, 22798350, 22872763]; FSHB [PMID 17099214, 17656051, 18325989, 18511507, 18535249, 18624455 and 13 more]; GNRH1 [PMID 18624455, 19261682]; GSTA1 [PMID 18624455, 23650189, 30928400]; GSTA3 [PMID 18426392, 18624455, 23650189, 30928400].
AKR1D1 catalyses a step that follows the step catalysed by HSD11B1 [PMID 15877012, 16054388, 16751407, 21276783, 22178014, 23264615 and 2 more]; HSD17B2 [PMID 16054388, 30928400]; HSD17B3 [PMID 17071532, 17158782, 25500266]; HSD3B1 [PMID 16054388, 18624455, 25500266, 30928400]; IGF1 [PMID 17656051, 18624455, 19081562, 21239528, 21315524, 21885231 and 3 more]; LEP [PMID 18624455, 19849856]; LEPR [PMID 18624455, 19849856]; LHB [PMID 16740971, 17154301, 18624455, 19617652, 19926922, 21220312 and 7 more]; NAMPT [PMID 18624455, 23315983]; NOG [PMID 18624455, 20639315]; NR5A1 [PMID 18624455, 20045459]; PAEP [PMID 15852231, 18624455]; PAPPA [PMID 18624455, 20130263]; POMC [PMID 18624455, 19489000, 21332028]; PRL [PMID 12650681, 18624455]; RAD50 [PMID 18624455, 21520325]; SMAD2 [PMID 18624455]; SMAD3 [PMID 18624455]; TGFB1 [PMID 18511507, 18624455]; TNF [PMID 16030167, 16891052, 18624455, 19092986, 30928400]; VIP [PMID 18624455, 19926922].
AKR1D1 catalyses a step that precedes the step catalysed by AKR1C1 [PMID 7508385, 11158055, 11995921, 12543708, 12604236, 18624455]; AKR1C2 [PMID 7508385, 11158055, 11995921, 12543708, 12604236, 18624455]; AKR1C4 [PMID 7508385, 11158055, 12543708, 12604236, 18624455]; CYP17A1 [PMID 14522586, 18624455].
AKR1D1 changes the state of NR1I2 [PMID 16054614, 18624455, 21291553].
AKR1D1 controls consumption of 7alpha-hydroxycholest-4-en-3-one [PMID 7508385, 12543708, 21185810, 25500266]; aldosterone [PMID 25500266]; androst-4-ene-3,17-dione [PMID 30928400]; cholest-4-en-3-one [PMID 25500266]; corticosterone [PMID 25500266]; cortisol [PMID 21276783, 30928400]; cortisone [PMID 25500266]; progesterone [PMID 18624455, 30928400]; testosterone [PMID 21185810, 25500266].
AKR1D1 controls production of 5alpha-pregnane-3,20-dione [PMID 18624455].
AKR1D1 is affected by 17beta-estradiol [PMID 20106945, 21632981]; 17beta-hydroxy-5alpha-androstan-3-one [PMID 29581250]; 2,2',4,4'-Tetrabromodiphenyl ether [PMID 31173147]; 2,3,7,8-tetrachlorodibenzodioxine [PMID 19770486, 20106945, 20959002, 21215274, 21632981, 22298810 and 1 more]; 3,3',4,4',5-pentachlorobiphenyl [PMID 19692669]; 4,4'-sulfonyldiphenol [PMID 31601247]; Aflatoxin B2 alpha [PMID 30157460]; Lasiocarpine [PMID 32234424]; N(alpha)-methyl-L-tryptophan [PMID 31054353]; O-methyleugenol [PMID 32234424]; S-(1,2-dichlorovinyl)-L-cysteine [PMID 35811015]; aflatoxin B1 [PMID 19770486, 20106945, 21632981, 21641981, 27153756, 30157460]; atazanavir sulfate [PMID 33819548]; azathioprine [PMID 22623647]; benzo[a]pyrene [PMID 19770486, 20106945, 21632981, 26238291, 27901495, 30157460 and 1 more]; benzo[e]pyrene [PMID 30157460]; beta-naphthoflavone [PMID 19737606]; birabresib [PMID 35486664]; bisphenol A [PMID 30903817, 31601247, 32145629]; butan-1-ol [PMID 29432896]; cadmium atom [PMID 21120746]; chenodeoxycholic acid [PMID 33819548]; chloropicrin [PMID 26352163]; cisplatin [PMID 27392435]; copper(II) sulfate [PMID 19549813].
AKR1D1 is affected by cyclosporin A [PMID 20106945, 21632981, 23830897, 25562108, 27989131, 33819548]; deoxycholic acid [PMID 33819548]; dicrotophos [PMID 28302478]; ethyl methanesulfonate [PMID 23649840]; formaldehyde [PMID 23649840]; glycochenodeoxycholic acid [PMID 33819548]; glycocholic acid [PMID 33819548]; glycodeoxycholic acid [PMID 33819548]; ivermectin [PMID 32959892]; lipopolysaccharide [PMID 35811015]; methapyrilene [PMID 30157460]; methyl methanesulfonate [PMID 23649840]; methylmercury chloride [PMID 23179753]; nefazodone [PMID 33819548]; obeticholic acid [PMID 27939613]; paracetamol [PMID 18544908, 29067470, 29246445, 33819548]; phenobarbital [PMID 19084549, 19270015]; quercetin [PMID 21632981]; rotenone [PMID 29955902]; sodium arsenite [PMID 29301061]; tartrazine [PMID 33819548]; urethane [PMID 28818685]; valproic acid [PMID 23179753, 25979313, 27188386, 29154799, 35594946].